Regulon: LsrR regulon
Organism: Klebsiella pneumoniae subsp. pneumoniae MGH 78578
Source: RegPrecise 3
Regulator type: Transcription factor
Regulation mode: repressor
Size: 8 genes in 2 operons
Method: comparative genomics reconstruction; positions are relative to the first gene's start codon
Biological process: Quorum sensing; Biofilm formation
Effector: 4,5-dihydroxypentan-2,3-dione
Regulator family: SorC
Regulator locus tag: KPN_03508
Regulog: LsrR - Enterobacteriales

Regulated operons:
- lsrA-lsrC-lsrD-lsrB-lsrF-lsrG. Sites: GAACTCTTATAAAAATTTAGATCATATGTTC at -210 (score 6); GAACATTATTAAATTTAAAAATCATTTGTTC at -43 (score 6.7). Genes: lsrA (KPN_03507): Autoinducer 2 (AI-2) ABC transport system, fused AI2 transporter subunits and ATP-binding component; lsrC (KPN_03506): Autoinducer 2 (AI-2) ABC transport system, membrane channel protein LsrC; lsrD (KPN_03505): Autoinducer 2 (AI-2) ABC transport system, membrane channel protein LsrD; lsrB (KPN_03504): Autoinducer 2 (AI-2) ABC transport system, periplasmic AI-2 binding protein LsrB; lsrF (KPN_03503): Autoinducer 2 (AI-2) aldolase LsrF (EC 4.2.1.-); lsrG (KPN_03502): Autoinducer 2 (AI-2) modifying protein LsrG.
- lsrR-lsrK. Sites: GAACAAATGATTTTTAAATTTAATAATGTTC at -203 (score 6.7); GAACATATGATCTAAATTTTTATAAGAGTTC at -36 (score 6). Genes: lsrR (KPN_03508): Quorum sensing transcriptional repgulator of LsrR, SorC family; lsrK (KPN_03509): Autoinducer 2 (AI-2) kinase LsrK (EC 2.7.1.-).
